Histidine Metabolism in Escherichia coli UMN026
Subsystem of iECUMN_1333, a genome-scale metabolic model of Escherichia coli UMN026. It holds 10 reactions and 9 genes.

1. Phosphoribosylpyrophosphate synthetase (PRPPS), EC 2.7.6.1
   ATP + Alpha-D-Ribose 5-phosphate <=> AMP + H+ + 5-Phospho-alpha-D-ribose 1-diphosphate  (cytosol)
   Genes: prsA [ECUMN_1504]

2. ATP phosphoribosyltransferase (ATPPRT), EC 2.4.2.17
   ATP + 5-Phospho-alpha-D-ribose 1-diphosphate => Diphosphate + 1-(5-Phosphoribosyl)-ATP  (cytosol)
   Genes: hisG [ECUMN_2361]

3. Phosphoribosyl-ATP pyrophosphatase (PRATPP), EC 3.6.1.31
   H2O + 1-(5-Phosphoribosyl)-ATP => H+ + Diphosphate + 1-(5-Phosphoribosyl)-AMP  (cytosol)
   Genes: hisI [ECUMN_2368]

4. Phosphoribosyl-AMP cyclohydrolase (PRAMPC), EC 3.5.4.19
   H2O + 1-(5-Phosphoribosyl)-AMP => 1-(5-Phosphoribosyl)-5-[(5-phosphoribosylamino)methylideneamino]imidazole-4-carboxamide  (cytosol)
   Genes: hisI [ECUMN_2368]

5. 1-(5-phosphoribosyl)-5-[(5-phosphoribosylamino)methylideneamino)imidazole-4-carboxamide isomerase (PRMICI), EC 5.3.1.16
   1-(5-Phosphoribosyl)-5-[(5-phosphoribosylamino)methylideneamino]imidazole-4-carboxamide <=> 5-[(5-phospho-1-deoxyribulos-1-ylamino)methylideneamino]-1-(5-phosphoribosyl)imidazole-4-carboxamide  (cytosol)
   Genes: hisA [ECUMN_2366]

6. Imidazole-glycerol-3-phosphate synthase (IG3PS), EC 4.1.3.-, 2.4.2.-
   L-Glutamine + 5-[(5-phospho-1-deoxyribulos-1-ylamino)methylideneamino]-1-(5-phosphoribosyl)imidazole-4-carboxamide => 5-Amino-1-(5-Phospho-D-ribosyl)imidazole-4-carboxamide + D-erythro-1-(Imidazol-4-yl)glycerol 3-phosphate + L-Glutamate + H+  (cytosol)
   Genes: hisH [ECUMN_2365] and hisF [ECUMN_2367]

7. Imidazoleglycerol-phosphate dehydratase (IGPDH), EC 4.2.1.19
   D-erythro-1-(Imidazol-4-yl)glycerol 3-phosphate => H2O + 3-(Imidazol-4-yl)-2-oxopropyl phosphate  (cytosol)
   Genes: hisB [ECUMN_2364]

8. Histidinol-phosphate transaminase (HSTPT), EC 2.6.1.9
   L-Glutamate + 3-(Imidazol-4-yl)-2-oxopropyl phosphate => 2-Oxoglutarate + L-Histidinol phosphate  (cytosol)
   Genes: hisC [ECUMN_2363]

9. Histidinol-phosphatase (HISTP), EC 3.1.3.15
   H2O + L-Histidinol phosphate => L-Histidinol + Phosphate  (cytosol)
   Genes: hisB [ECUMN_2364]

10. Histidinol dehydrogenase (HISTD), EC 1.1.1.23
   H2O + L-Histidinol + 2 NAD+ => 3 H+ + L-Histidine + 2 NADH  (cytosol)
   Genes: hisD [ECUMN_2362]

Genes: hisG, hisD, hisB, hisC, hisH, hisF, hisI, hisA, prsA